MNXR199591: reaction in the MetaNetX namespace

Reaction: a holo-[valyl-carrier protein] (MNXM1562917) + D-Hiv-D-Val-L-Lac-L-Val-[thioesterase domain] (MNXM1563163) = D-Hiv-D-Val-L-Lac-L-Val-[valyl-carrier protein] (MNXM1563142) + a terminal thioesterase domain (MNXM1563143)
Mass and charge balanced.
Compounds:
- a holo-[valyl-carrier protein] (MNXM1562917; metacycM:Holo-Valyl-Carrier-Proteins), C14H25N3O8PS*2, charge -1, SMILES [*]N[C@@H](COP(=O)([O-])OCC(C)(C)[C@@H](O)C(=O)NCCC(=O)NCCS)C([*])=O
- D-Hiv-D-Val-L-Lac-L-Val-[thioesterase domain] (MNXM1563163; metacycM:Valinomycin-Tetradepsipeptide-TE-Domain), C21H35N3O8*2, charge 0, SMILES [*]N[C@@H](COC(=O)[C@@H](NC(=O)[C@H](C)OC(=O)[C@H](NC(=O)[C@H](O)C(C)C)C(C)C)C(C)C)C([*])=O
- D-Hiv-D-Val-L-Lac-L-Val-[valyl-carrier protein] (MNXM1563142; metacycM:Tetradepsipeptide-Valyl-Carrier-Proteins), C32H55N5O14PS*2, charge -1, SMILES [*]N[C@@H](COP(=O)([O-])OCC(C)(C)[C@@H](O)C(=O)NCCC(=O)NCCSC(=O)[C@@H](NC(=O)[C@H](C)OC(=O)[C@H](NC(=O)[C@H](O)C(C)C)C(C)C)C(C)C)C([*])=O
- a terminal thioesterase domain (MNXM1563143; metacycM:Thioesterase-Domain), C3H5NO2*2, charge 0, SMILES [*]N[C@@H](CO)C([*])=O

The same reaction in each source database:
- MetaCyc RXN-22855: D-Hiv-D-Val-L-Lac-L-Val-[valyl-carrier protein] + a terminal thioesterase domain => D-Hiv-D-Val-L-Lac-L-Val-[thioesterase domain] + a holo-[valyl-carrier protein]
